A KEGG ortholog group

## Pathways
Two-component system (map02020)
Quorum sensing (map02024)

## Functional classification
Enzymes > 3. Hydrolases > 3.13  Acting on carbon-sulfur bonds > 3.13.2  Thioether and trialkylsulfonium hydrolases > 3.13.2.4  lanthipeptide synthase

This ortholog is class I lanthipeptide synthase.
KEGG ortholog K20484
Symbol: lanC, nisC, spaC, epiC
EC: 3.13.2.4

## Cross-references
COG: COG4403

## References
Kuipers OP et al. Characterization of the nisin gene cluster nisABTCIPR of Lactococcus lactis. Requirement of expression of the nisA and nisI genes for development of immunity. Eur J Biochem 216:281-91 (1993) PMID:7689965
Zhang Q et al. Evolution of lanthipeptide synthetases. Proc Natl Acad Sci U S A 109:18361-6 (2012) doi:10.1073/pnas.1210393109
